Organism: Homo sapiens
EC: 6.1.1.2
Copies in the complex: 2

Reactions catalysed:
Adenosine triphosphate + L-Tryptophan + tRNA(Trp) => Adenosine monophosphate + Pyrophosphate + L-Tryptophyl-tRNA(Trp)

Function:
Isoform 1, isoform 2 and T1-TrpRS have aminoacylation activity while T2-TrpRS lacks it. Isoform 2, T1-TrpRS and T2-TrpRS possess angiostatic activity whereas isoform 1 lacks it. T2-TrpRS inhibits fluid shear stress-activated responses of endothelial cells. Regulates ERK, Akt, and eNOS activation pathways that are associated with angiogenesis, cytoskeletal reorganization and shear stress-responsive gene expression.

Enzyme or complex: Tryptophan--tRNA ligase, cytoplasmic (WARS, UniProt P23381)